RAVER2 (ribonucleoprotein, PTB-binding 2)
Signalling relations curated in SPIKE. Organism: Homo sapiens.

- Upstream: ATM regulates (effect not stated) RAVER2 by phosphorylation [Matsuoka 2007, PMID 17525332]